# (R)-lactate hydro-lyase (adding N-acetyl-D-glucosamine 6-phosphate; N-acetylmuramate 6-phosphate-forming)
KEGG reaction R08555

[Equation]
(R)-Lactate + N-Acetyl-D-glucosamine 6-phosphate <=> N-Acetylmuramic acid 6-phosphate + H2O

[Compounds]
* H2O (C00001, H2O)
* (R)-Lactate (C00256, C3H6O3)
* N-Acetyl-D-glucosamine 6-phosphate (C00357, C8H16NO9P)
* N-Acetylmuramic acid 6-phosphate (C16698, C11H20NO11P)

[Substrate-product pairs]
* (R)-Lactate / N-Acetylmuramic acid 6-phosphate (RC00397)
* N-Acetyl-D-glucosamine 6-phosphate / N-Acetylmuramic acid 6-phosphate (RC00746)

[Pathways]
* Amino sugar and nucleotide sugar metabolism (map00520)
* Metabolic pathways (map01100)

[Enzymes]
* N-acetylmuramic acid 6-phosphate etherase (EC 4.2.1.126)

[Orthologs]
* N-acetylmuramic acid 6-phosphate etherase (murQ, K07106): E. coli murQ

[Comment]
* possibly intermediate (2,3-unsaturated sugar)
* two-step reaction (beta-eliminating and hydrolyzing)

[Cross-references]
* RHEA: 26413
